WASH5P (Homo sapiens): relations recorded in Comparative Toxicogenomics Database
This database curates links between chemicals and genes. Its gene-to-gene pairs are inferred by rule, often only because both genes are linked to the same chemical, so the cited papers may not show a direct effect.

WASH5P has its expression controlled by INS [PMID 28628672].
WASH5P is affected by 3-isobutyl-1-methyl-7H-xanthine [PMID 28628672]; 4,4'-sulfonyldiphenol [PMID 28628672]; Lactic Acid [PMID 30851411]; N,N-diethyl-m-toluamide [PMID 28991164]; acrolein [PMID 32699268]; acrylamide [PMID 32763439]; alpha-pinene [PMID 32699268]; benzo[a]pyrene [PMID 27901495]; bisphenol F [PMID 28628672]; dexamethasone [PMID 28628672]; dicrotophos [PMID 28302478]; doxorubicin [PMID 29803840]; fipronil [PMID 28991164]; indometacin [PMID 28628672]; ozone [PMID 32699268]; tungsten molecular entity [PMID 28666766]; volatile organic compound [PMID 32699268].